sibA
Escherichia coli K-12 MG1655, sRNATarBase 3

Regulator gene: ncRNA

Repressed targets (1):
- ibsA, toxic peptide IbsA: mRNA target
